Pathway figure: The flavonoid biosynthetic pathway
Paper: Auxin and Ethylene Induce Flavonol Accumulation through Distinct Transcriptional Networks. Daniel R. Lewis, et al. Plant Physiol. 2011 May;156(1):144-164. PMC3091047, F1
Automatic matches of the figure's words to Homo sapiens gene names (unchecked): LYST, FIS1

Caption: The flavonoid biosynthetic pathway. Intermediate compounds and enzymes in the pathway are shown with mutant alleles represented in brackets. The structures of naringenin and quercetin are shown, and downstream products are represented at the bottom of the diagram. Enzymes, mutants, and metabolites central to this study are shown in boldface. This figure is modified from .
